# CUBN
Organism: Homo sapiens
Protein name: Cubilin

Receptors in cell-cell communication lists:
LRP2 (Low-density lipoprotein receptor-related protein 2): listed by Baccin 2019 (via LIANA), CellTalkDB, Cellinker (via LIANA), EMBRACE (via LIANA), LIANA consensus, LRdb, OmniPath ligrecextra, Ramilowski 2015, iTALK; literature supported; PMID 11994745, 11595644, 16713569